Level of organisation: Tissue
Organ: olfactory epithelium
Upstream events: olfactory sensory neurons, decrease
Downstream events: impaired olfactory function (anosmia)

Name: Olfactory epithelium degeneration
Key event 1872, AOP-Wiki

Part of:
- SARS-CoV-2 infection of olfactory epithelium leading to impaired olfactory function (short-term anosmia) (AOP 394, as key event)